CRYAA (Homo sapiens): relations recorded in Comparative Toxicogenomics Database
Gene-to-gene relations here were derived automatically, often by joining two papers through a shared chemical. They need not mean that one gene acts on the other.

CRYAA has its state changed by MPO [PMID 29196190, 31248982].
CRYAA is affected by 1,4-benzoquinone; 2,3-dimethoxynaphthalene-1,4-dione [PMID 19031421]; Arsenic [PMID 25304211]; Mercury [PMID 17547211]; N-nitrosodimethylamine [PMID 17547211, 19031421]; Resveratrol [PMID 23557933]; Silver [PMID 26014281]; Zinc deficiency [PMID 12888634, 18356318]; benzo[a]pyrene [PMID 27901495]; beryllium sulfate [PMID 35679967]; bis(2-ethylhexyl) phthalate [PMID 31163220]; cadmium atom [PMID 19031421]; chromium atom [PMID 17547211]; cyclosporin A [PMID 20106945, 27989131]; dicrotophos [PMID 28302478]; potassium dichromate [PMID 17547211, 23608068]; sertraline [PMID 24865413]; tetrachloroethene [PMID 19031421]; urethane [PMID 28818685]; valproic acid [PMID 29154799].